sodium arsenite (part 57 of 66)
Homo sapiens, Comparative Toxicogenomics Database, MeSH C017947

- [sodium arsenite affects hydrocarbon metabolic process] which results in decreased abundance of sulindac sulfone, in Hep G2 Cells (PMID 38734222)
- [sodium arsenite affects hydrocarbon metabolic process] which results in increased abundance of 2-amino-3-chloro-1,4-naphthoquinone, in Hep G2 Cells (PMID 38734222)
- [sodium arsenite affects hydrocarbon metabolic process] which results in increased abundance of benzo(b)fluoranthene, in Hep G2 Cells (PMID 38734222)
- [sodium arsenite affects hydrocarbon metabolic process] which results in increased abundance of celastramycin A, in Hep G2 Cells (PMID 38734222)
- CAT protein inhibits the reaction [Ethanol promotes the reaction [sodium arsenite results in increased hydrogen peroxide biosynthetic process]], in HT29 Cells (PMID 26220687)
- CAT protein inhibits the reaction [sodium arsenite promotes the reaction [Ethanol results in increased hydrogen peroxide biosynthetic process]], in HT29 Cells (PMID 26220687)
- Ethanol promotes the reaction [sodium arsenite results in increased hydrogen peroxide biosynthetic process], in HT29 Cells (PMID 26220687)
- sodium arsenite promotes the reaction [Ethanol results in increased hydrogen peroxide biosynthetic process], in HT29 Cells (PMID 26220687)
- sodium arsenite results in increased hydrogen peroxide biosynthetic process, in HT29 Cells (PMID 26220687)
- sodium arsenite results in increased hypomethylation of CpG island, in Lymphoid Progenitor Cells, Cell Line (PMID 28025110)
- sodium arsenite results in increased hypomethylation of CpG island, in Hep G2 Cells (PMID 37894918)
- [sodium arsenite results in increased hypomethylation of CpG island] which results in decreased abundance of 5-methyldeoxycytidine monophosphate, in Hep G2 Cells (PMID 37894918)
- [sodium arsenite results in increased hypomethylation of CpG island] which results in decreased methylation of EGR1 promoter, in Lymphoid Progenitor Cells, Cell Line (PMID 28025110)
- [sodium arsenite results in increased hypomethylation of CpG island] which results in decreased methylation of PTGS2 promoter, in Lymphoid Progenitor Cells, Cell Line (PMID 28025110)
- [sodium arsenite results in increased hypomethylation of CpG island] which results in decreased methylation of SOCS3 promoter, in Lymphoid Progenitor Cells, Cell Line (PMID 28025110)
- sodium arsenite results in decreased hypoxanthine biosynthetic process, in Keratinocytes, Cell Line (PMID 29207610)
- sodium arsenite affects I-kappaB kinase/NF-kappaB signaling, in Keratinocytes, Cell Line (PMID 23069812)
- sodium arsenite affects I-kappaB kinase/NF-kappaB signaling, in Keratinocytes, Cells, Cultured (PMID 23549458)
- [sodium arsenite co-treated with monomethylarsonic acid co-treated with Cacodylic Acid] affects immune response, in Urinary Bladder, Epithelial Cells, Cells, Cultured (PMID 23192986)
- Decitabine affects the reaction [[sodium arsenite affects immune system process] which affects regulatory T cell differentiation], in Lymphocytes, Cells, Cultured (PMID 32905139)
- sodium arsenite affects immune system process, in Lymphocytes, Cells, Cultured (PMID 32905139)
- [sodium arsenite affects immune system process] which affects regulatory T cell differentiation, in Lymphocytes, Cells, Cultured (PMID 32905139)
- sodium arsenite affects inositol biosynthetic process, in Keratinocytes, Cell Line (PMID 29207610)
- sodium arsenite results in increased iron import into cell, in Embryo, Mammalian, Placenta, Chorionic Villi, Cell Line, Transformed (PMID 39414034)
- sodium arsenite affects iron ion homeostasis, in Hepatocytes, Stem Cells, Cell Line, Tumor (PMID 29301061)
- [[sodium arsenite results in increased ubiquitination of SQSTM1 protein] which results in increased negative regulation of protein oligomerization] which results in increased K63-linked polyubiquitin modification-dependent protein binding, in HEK293 Cells (PMID 28359760)
- Deoxyglucose inhibits the reaction [sodium arsenite results in increased lactate biosynthetic process], in Bronchi, Epithelial Cells, Cell Line (PMID 31170415)
- HIF1A protein affects the reaction [sodium arsenite results in increased lactate biosynthetic process], in Liver, Epithelial Cells, Cell Line (PMID 27287256)
- HIF1A protein inhibits the reaction [MALAT1 mRNA affects the reaction [sodium arsenite results in increased lactate biosynthetic process]], in Liver, Epithelial Cells, Cell Line (PMID 27287256)
- MALAT1 mRNA affects the reaction [sodium arsenite results in increased lactate biosynthetic process], in Liver, Epithelial Cells, Cell Line (PMID 27287256)
- sodium arsenite results in increased lactate biosynthetic process, in Liver, Epithelial Cells, Cell Line (PMID 27287256)
- sodium arsenite results in increased lactate biosynthetic process, in Bronchi, Epithelial Cells, Cell Line (PMID 31170415)
- protocatechualdehyde inhibits the reaction [sodium arsenite results in increased lactate dehydrogenase activity], in Erythrocytes (PMID 29732668)
- protocatechualdehyde inhibits the reaction [[sodium arsenite results in increased lactate dehydrogenase activity] which results in increased lactate metabolic process], in Erythrocytes (PMID 29732668)
- sodium arsenite results in increased lactate dehydrogenase activity, in Erythrocytes (PMID 29732668)
- sodium arsenite results in increased lactate dehydrogenase activity, in Ureter, Epithelial Cells, Cell Line, Transformed (PMID 38977090)
- [sodium arsenite results in increased lactate dehydrogenase activity] which results in increased lactate metabolic process, in Erythrocytes (PMID 29732668)
- Rotenone promotes the reaction [[[sodium arsenite results in increased abundance of Arsenic] which affects lactate metabolic process] which results in increased abundance of Lactic Acid], in Bronchi, Epithelial Cells, Cell Line, Transformed (PMID 32006662)
- [sodium arsenite results in increased abundance of Arsenic] which affects lactate metabolic process, in Bronchi, Epithelial Cells, Cell Line, Transformed (PMID 32006662)
- [[sodium arsenite results in increased abundance of Arsenic] which affects lactate metabolic process] which results in increased abundance of Lactic Acid, in Bronchi, Epithelial Cells, Cell Line, Transformed (PMID 32006662)
- sodium arsenite affects lactone metabolic process, in Hep G2 Cells (PMID 38734222)
- [sodium arsenite affects lactone metabolic process] which results in increased abundance of rabelomycin, in Hep G2 Cells (PMID 38734222)
- [sodium arsenite affects lactone metabolic process] which results in increased abundance of rofecoxib, in Hep G2 Cells (PMID 38734222)
- [sodium arsenite affects lactone metabolic process] which results in increased abundance of securinine, in Hep G2 Cells (PMID 38734222)
- HNRNPC protein affects the reaction [sodium arsenite results in increased large ribosomal subunit], in HaCaT Cells (PMID 37061066)
- METTL3 protein affects the reaction [sodium arsenite results in increased large ribosomal subunit], in HaCaT Cells (PMID 37061066)
- sodium arsenite results in increased large ribosomal subunit, in HaCaT Cells (PMID 37061066)
- 4-hydroxymercuribenzoate inhibits the reaction [[sodium arsenite results in increased L-ascorbic acid transmembrane transport] which results in increased import of Ascorbic Acid], in U937 Cells (PMID 31647942)
- sodium arsenite results in increased L-ascorbic acid transmembrane transport, in U937 Cells (PMID 31647942)
- [sodium arsenite results in increased L-ascorbic acid transmembrane transport] which results in increased import of Ascorbic Acid, in U937 Cells (PMID 31647942)
- Sodium deficiency inhibits the reaction [[sodium arsenite results in increased L-ascorbic acid transmembrane transport] which results in increased import of Ascorbic Acid], in U937 Cells (PMID 31647942)
- Sulfinpyrazone inhibits the reaction [[sodium arsenite results in increased L-ascorbic acid transmembrane transport] which results in increased import of Ascorbic Acid], in U937 Cells (PMID 31647942)
- sodium arsenite affects lignan metabolic process, in Hep G2 Cells (PMID 38734222)
- [sodium arsenite affects lignan metabolic process] which results in decreased abundance of arctigenin, in Hep G2 Cells (PMID 38734222)
- EPAS1 protein affects the reaction [sodium arsenite results in increased lipid biosynthetic process], in Kidney Tubules, Proximal, Cell Line (PMID 30334557)
- sodium arsenite results in increased lipid biosynthetic process, in Kidney Tubules, Proximal, Cell Line (PMID 30334557)
- 2-tert-butylhydroquinone inhibits the reaction [sodium arsenite results in increased lipid catabolic process], in Cell Line (PMID 24970285)
- 2-tert-butylhydroquinone inhibits the reaction [sodium arsenite results in increased lipid catabolic process], in Epithelial Cells, Cell Line (PMID 26878773)
- Acetylcysteine inhibits the reaction [[sodium arsenite affects lipid catabolic process] which results in increased abundance of Malondialdehyde], in HaCaT Cells (PMID 31004932)
- ACSL4 protein affects the reaction [[sodium arsenite affects lipid catabolic process] which results in increased abundance of Malondialdehyde], in Fetus, Hepatocytes, Cell Line (PMID 32593899)
- ferrostatin-1 inhibits the reaction [[sodium arsenite affects lipid catabolic process] which results in increased abundance of Malondialdehyde], in Fetus, Hepatocytes, Cell Line (PMID 32593899)
- MFN2 protein affects the reaction [[sodium arsenite affects lipid catabolic process] which results in increased abundance of Malondialdehyde], in Fetus, Hepatocytes, Cell Line (PMID 32593899)
- oxymatrine inhibits the reaction [[sodium arsenite affects lipid catabolic process] which results in increased abundance of Malondialdehyde], in Hepatic Stellate Cells, Cell Line, Transformed (PMID 33241020)
- pterostilbene inhibits the reaction [[sodium arsenite affects lipid catabolic process] which results in increased abundance of Malondialdehyde], in HaCaT Cells (PMID 31139082)
- Rosiglitazone inhibits the reaction [[sodium arsenite affects lipid catabolic process] which results in increased abundance of Malondialdehyde], in Fetus, Hepatocytes, Cell Line (PMID 32593899)
- sodium arsenite affects lipid catabolic process, in Liver, Cell Line (PMID 32844245)
- sodium arsenite affects lipid catabolic process, in HaCaT Cells (PMID 31004932, 31139082)
- sodium arsenite affects lipid catabolic process, in Fetus, Hepatocytes, Cell Line (PMID 32593899)
- sodium arsenite affects lipid catabolic process, in Hepatic Stellate Cells, Cell Line, Transformed (PMID 33241020)
- [sodium arsenite affects lipid catabolic process] which results in increased abundance of Malondialdehyde, in HaCaT Cells (PMID 31004932, 31139082)
- [sodium arsenite affects lipid catabolic process] which results in increased abundance of Malondialdehyde, in Fetus, Hepatocytes, Cell Line (PMID 32593899)
- [sodium arsenite affects lipid catabolic process] which results in increased abundance of Malondialdehyde, in Hepatic Stellate Cells, Cell Line, Transformed (PMID 33241020)
- sodium arsenite results in increased lipid catabolic process, in Cell Line (PMID 24970285)
- sodium arsenite results in increased lipid catabolic process, in Epithelial Cells, Cell Line (PMID 26878773)
- ACSL4 protein affects the reaction [sodium arsenite results in increased lipid droplet formation], in Fetus, Hepatocytes, Cell Line (PMID 32593899)
- ferrostatin-1 inhibits the reaction [[sodium arsenite results in increased abundance of Arsenic] which results in increased lipid droplet formation], in Kidney, Cell Line, Transformed (PMID 37879473)
- ferrostatin-1 inhibits the reaction [sodium arsenite results in increased lipid droplet formation], in Fetus, Hepatocytes, Cell Line (PMID 32593899)
- MFN2 protein affects the reaction [sodium arsenite results in increased lipid droplet formation], in Fetus, Hepatocytes, Cell Line (PMID 32593899)
- PLIN5 protein affects the reaction [sodium arsenite affects lipid droplet formation], in Hepatic Stellate Cells, Cell Line, Transformed, Intracellular Space (PMID 39700776)
- Rosiglitazone inhibits the reaction [[[sodium arsenite results in increased abundance of arsenite] inhibits the reaction [IL4 protein results in increased macrophage activation]] which results in increased lipid droplet formation], in THP-1 Cells (PMID 35777529)
- Rosiglitazone inhibits the reaction [sodium arsenite results in increased lipid droplet formation], in Fetus, Hepatocytes, Cell Line (PMID 32593899)
- S-Adenosylmethionine inhibits the reaction [sodium arsenite results in increased lipid droplet formation], in Hep G2 Cells (PMID 39746780)
- salvianolic acid A inhibits the reaction [[sodium arsenite results in increased abundance of Arsenic] which results in increased lipid droplet formation], in Kidney, Cell Line, Transformed (PMID 37879473)
- sodium arsenite affects lipid droplet formation, in Hepatic Stellate Cells, Cell Line, Transformed, Intracellular Space (PMID 39700776)
- [sodium arsenite affects lipophagy] which affects lipid droplet formation, in Hepatic Stellate Cells, Cell Line, Transformed, Intracellular Space (PMID 39700776)
- [sodium arsenite results in increased abundance of Arsenic] which results in increased lipid droplet formation, in Kidney, Cell Line, Transformed (PMID 37879473)
- [[sodium arsenite results in increased abundance of arsenite] inhibits the reaction [IL4 protein results in increased macrophage activation]] which results in increased lipid droplet formation, in THP-1 Cells (PMID 35777529)
- sodium arsenite results in increased lipid droplet formation, in Fetus, Hepatocytes, Cell Line (PMID 32593899)
- sodium arsenite results in increased lipid droplet formation, in Mammary Glands, Human, Cell Line, Tumor (PMID 30460075)
- sodium arsenite results in increased lipid droplet formation, in Hep G2 Cells (PMID 39746780)
- sodium arsenite affects lipid metabolic process, in Hep G2 Cells (PMID 38734222)
- [sodium arsenite affects lipid metabolic process] which results in decreased abundance of 11-hydroxyprogesterone, in Hep G2 Cells (PMID 38734222)
- [sodium arsenite affects lipid metabolic process] which results in decreased abundance of 1,2-dilinoleoylglycerol, in Hep G2 Cells (PMID 38734222)
- [sodium arsenite affects lipid metabolic process] which results in decreased abundance of 1-oleoyl-2-myristoyl-sn-glycero-3-phosphocholine, in Hep G2 Cells (PMID 38734222)
- [sodium arsenite affects lipid metabolic process] which results in decreased abundance of 1-palmitoyl-2-docosahexaenoyl-sn-glycero-3-phosphocholine, in Hep G2 Cells (PMID 38734222)
- [sodium arsenite affects lipid metabolic process] which results in decreased abundance of Acetylcarnitine, in Hep G2 Cells (PMID 38734222)
- [sodium arsenite affects lipid metabolic process] which results in decreased abundance of colfosceril palmitate, in Hep G2 Cells (PMID 38734222)
- [sodium arsenite affects lipid metabolic process] which results in decreased abundance of glycerophosphoethanolamine, in Hep G2 Cells (PMID 38734222)
- [sodium arsenite affects lipid metabolic process] which results in decreased abundance of hymeglusin, in Hep G2 Cells (PMID 38734222)
- [sodium arsenite affects lipid metabolic process] which results in decreased abundance of isobutyryl-1-carnitine, in Hep G2 Cells (PMID 38734222)
- [sodium arsenite affects lipid metabolic process] which results in decreased abundance of monoolein, in Hep G2 Cells (PMID 38734222)
- [sodium arsenite affects lipid metabolic process] which results in decreased abundance of myristoylcarnitine, in Hep G2 Cells (PMID 38734222)
- [sodium arsenite affects lipid metabolic process] which results in decreased abundance of Nandrolone Decanoate, in Hep G2 Cells (PMID 38734222)
- [sodium arsenite affects lipid metabolic process] which results in decreased abundance of n-pentanoic acid, in Hep G2 Cells (PMID 38734222)
- [sodium arsenite affects lipid metabolic process] which results in decreased abundance of oleoylcarnitine, in Hep G2 Cells (PMID 38734222)
- [sodium arsenite affects lipid metabolic process] which results in decreased abundance of palmitoleic acid, in Hep G2 Cells (PMID 38734222)
- [sodium arsenite affects lipid metabolic process] which results in decreased abundance of Palmitoylcarnitine, in Hep G2 Cells (PMID 38734222)
- [sodium arsenite affects lipid metabolic process] which results in decreased abundance of solanidine, in Hep G2 Cells (PMID 38734222)
- [sodium arsenite affects lipid metabolic process] which results in decreased abundance of stearic acid, in Hep G2 Cells (PMID 38734222)
- [sodium arsenite affects lipid metabolic process] which results in decreased abundance of stearoylcarnitine, in Hep G2 Cells (PMID 38734222)
- [sodium arsenite affects lipid metabolic process] which results in increased abundance of 2-hydroxy-2-methylbutyric acid, in Hep G2 Cells (PMID 38734222)
- [sodium arsenite affects lipid metabolic process] which results in increased abundance of dexpanthenol, in Hep G2 Cells (PMID 38734222)
- [sodium arsenite affects lipid metabolic process] which results in increased abundance of fumagillin, in Hep G2 Cells (PMID 38734222)
- [sodium arsenite affects lipid metabolic process] which results in increased abundance of Glycocholic Acid, in Hep G2 Cells (PMID 38734222)
- [sodium arsenite affects lipid metabolic process] which results in increased abundance of glycolithocholic acid, in Hep G2 Cells (PMID 38734222)
- [sodium arsenite affects lipid metabolic process] which results in increased abundance of harpagoside, in Hep G2 Cells (PMID 38734222)
- [sodium arsenite affects lipid metabolic process] which results in increased abundance of jasmonic acid, in Hep G2 Cells (PMID 38734222)
- [sodium arsenite affects lipid metabolic process] which results in increased abundance of myristoyllysophosphatidylcholine, in Hep G2 Cells (PMID 38734222)
- [sodium arsenite affects lipid metabolic process] which results in increased abundance of piperic acid, in Hep G2 Cells (PMID 38734222)
- [sodium arsenite results in decreased expression of GPX4 protein] which affects lipid metabolic process, in Embryo, Mammalian, Placenta, Chorionic Villi, Cell Line, Transformed (PMID 39414034)
- [[sodium arsenite results in decreased expression of GPX4 protein] which affects lipid metabolic process] which results in increased positive regulation of ferroptosis, in Embryo, Mammalian, Placenta, Chorionic Villi, Cell Line, Transformed (PMID 39414034)
- 2,2',4,4'-tetrabromodiphenyl ether promotes the reaction [[[sodium arsenite results in increased abundance of Arsenic] which results in increased lipid oxidation] which results in increased abundance of 4-hydroxy-2-nonenal], in Liver, Cell Line, Transformed (PMID 39922519)
- 2-tert-butylhydroquinone inhibits the reaction [sodium arsenite results in increased lipid oxidation], in Bronchi, Epithelial Cells, Cell Line, Transformed (PMID 27774770)
- 2-tert-butylhydroquinone inhibits the reaction [[sodium arsenite results in increased lipid oxidation] which results in increased abundance of Malondialdehyde], in Bronchi, Epithelial Cells, Cell Line, Transformed (PMID 27774770)
- Acetylcysteine inhibits the reaction [sodium arsenite results in increased lipid oxidation], in THP-1 Cells, Macrophages (PMID 31150806)
- Acetylcysteine inhibits the reaction [[sodium arsenite results in increased lipid oxidation] which results in increased abundance of Malondialdehyde], in THP-1 Cells, Macrophages (PMID 31150806)
- Ascorbic Acid inhibits the reaction [sodium arsenite results in increased lipid oxidation], in Bronchi, Epithelial Cells, Cell Line, Transformed (PMID 33388378)
- Ascorbic Acid inhibits the reaction [[sodium arsenite results in increased lipid oxidation] which results in increased abundance of Malondialdehyde], in Bronchi, Epithelial Cells, Cell Line, Transformed (PMID 33388378)
- ferrostatin-1 inhibits the reaction [[[sodium arsenite results in increased abundance of Arsenic] which results in increased lipid oxidation] which results in increased abundance of Malondialdehyde], in Kidney, Cell Line, Transformed (PMID 37879473)
- NFE2L2 protein inhibits the reaction [sodium arsenite results in increased lipid oxidation], in Bronchi, Epithelial Cells, Cell Line, Transformed (PMID 27774770)
- NFE2L2 protein inhibits the reaction [[sodium arsenite results in increased lipid oxidation] which results in increased abundance of Malondialdehyde], in Bronchi, Epithelial Cells, Cell Line, Transformed (PMID 27774770)
- protocatechualdehyde inhibits the reaction [sodium arsenite results in increased lipid oxidation], in Erythrocytes (PMID 29732668)
- protocatechualdehyde inhibits the reaction [[sodium arsenite results in increased lipid oxidation] which results in increased abundance of Lipid Peroxides], in Erythrocytes (PMID 29732668)
- protocatechualdehyde inhibits the reaction [[sodium arsenite results in increased lipid oxidation] which results in increased abundance of Malondialdehyde], in Erythrocytes (PMID 29732668)
- salvianolic acid A inhibits the reaction [[[sodium arsenite results in increased abundance of Arsenic] which results in increased lipid oxidation] which results in increased abundance of Malondialdehyde], in Kidney, Cell Line, Transformed (PMID 37879473)
- [sodium arsenite results in increased abundance of Arsenic] promotes the reaction [[2,2',4,4'-tetrabromodiphenyl ether results in increased lipid oxidation] which results in increased abundance of 4-hydroxy-2-nonenal], in Liver, Cell Line, Transformed (PMID 39922519)
- [sodium arsenite results in increased abundance of Arsenic] promotes the reaction [[2,2',4,4'-tetrabromodiphenyl ether results in increased lipid oxidation] which results in increased abundance of Malondialdehyde], in Liver, Cell Line, Transformed (PMID 39922519)
- [sodium arsenite results in increased abundance of Arsenic] which results in increased lipid oxidation, in Human Umbilical Vein Endothelial Cells (PMID 36669534)
- [sodium arsenite results in increased abundance of Arsenic] which results in increased lipid oxidation, in Liver, Cell Line, Transformed (PMID 39922519)
- [sodium arsenite results in increased abundance of Arsenic] which results in increased lipid oxidation, in Kidney, Cell Line, Transformed (PMID 37879473)
- [[sodium arsenite results in increased abundance of Arsenic] which results in increased lipid oxidation] which results in increased abundance of 4-hydroxy-2-nonenal, in Liver, Cell Line, Transformed (PMID 39922519)
- [[sodium arsenite results in increased abundance of Arsenic] which results in increased lipid oxidation] which results in increased abundance of Malondialdehyde, in Human Umbilical Vein Endothelial Cells (PMID 36669534)
- [[sodium arsenite results in increased abundance of Arsenic] which results in increased lipid oxidation] which results in increased abundance of Malondialdehyde, in Kidney, Cell Line, Transformed (PMID 37879473)
- sodium arsenite results in increased lipid oxidation, in Bronchi, Epithelial Cells, Cell Line, Transformed (PMID 27774770, 33388378)
- sodium arsenite results in increased lipid oxidation, in Erythrocytes (PMID 29732668)
- sodium arsenite results in increased lipid oxidation, in THP-1 Cells, Macrophages (PMID 31150806)
- sodium arsenite results in increased lipid oxidation, in HaCaT Cells (PMID 26409248)
- [sodium arsenite results in increased lipid oxidation] which results in increased abundance of 4-hydroxy-2-nonenal, in HaCaT Cells (PMID 26409248)
- [sodium arsenite results in increased lipid oxidation] which results in increased abundance of Lipid Peroxides, in Erythrocytes (PMID 29732668)
- [sodium arsenite results in increased lipid oxidation] which results in increased abundance of Malondialdehyde, in Bronchi, Epithelial Cells, Cell Line, Transformed (PMID 27774770, 33388378)
- [sodium arsenite results in increased lipid oxidation] which results in increased abundance of Malondialdehyde, in Erythrocytes (PMID 29732668)
- [sodium arsenite results in increased lipid oxidation] which results in increased abundance of Malondialdehyde, in THP-1 Cells, Macrophages (PMID 31150806)
- [sodium arsenite results in increased lipid oxidation] which results in increased abundance of Malondialdehyde, in HaCaT Cells (PMID 26409248)
- sulforaphane inhibits the reaction [sodium arsenite results in increased lipid oxidation], in Bronchi, Epithelial Cells, Cell Line, Transformed (PMID 27774770)
- sulforaphane inhibits the reaction [[sodium arsenite results in increased lipid oxidation] which results in increased abundance of Malondialdehyde], in Bronchi, Epithelial Cells, Cell Line, Transformed (PMID 27774770)
- TET1 protein inhibits the reaction [sodium arsenite results in increased lipid oxidation], in Bronchi, Epithelial Cells, Cell Line, Transformed (PMID 33388378)
- TET1 protein inhibits the reaction [[sodium arsenite results in increased lipid oxidation] which results in increased abundance of Malondialdehyde], in Bronchi, Epithelial Cells, Cell Line, Transformed (PMID 33388378)
- TET2 protein inhibits the reaction [sodium arsenite results in increased lipid oxidation], in Bronchi, Epithelial Cells, Cell Line, Transformed (PMID 33388378)
- TET2 protein inhibits the reaction [[sodium arsenite results in increased lipid oxidation] which results in increased abundance of Malondialdehyde], in Bronchi, Epithelial Cells, Cell Line, Transformed (PMID 33388378)
- sodium arsenite affects lipophagy, in Hepatic Stellate Cells, Cell Line, Transformed, Intracellular Space (PMID 39700776)
- sodium arsenite results in decreased L-phenylalanine biosynthetic process, in Keratinocytes, Cell Line (PMID 29207610)
- [sodium arsenite results in increased abundance of Arsenic] which affects lysine-acetylated histone binding, in HaCaT Cells (PMID 32031413)
- [[sodium arsenite results in increased abundance of Arsenic] which affects lysine-acetylated histone binding] which binds to ERCC2 promoter, in HaCaT Cells (PMID 32031413)
- [[sodium arsenite results in increased abundance of Arsenic] which affects lysine-acetylated histone binding] which binds to ERCC4 promoter, in HaCaT Cells (PMID 32031413)
- [[sodium arsenite results in increased abundance of Arsenic] which affects lysine-acetylated histone binding] which binds to XPA promoter, in HaCaT Cells (PMID 32031413)
- trichostatin A affects the reaction [[[sodium arsenite results in increased abundance of Arsenic] which affects lysine-acetylated histone binding] which binds to ERCC2 promoter], in HaCaT Cells (PMID 32031413)
- trichostatin A affects the reaction [[[sodium arsenite results in increased abundance of Arsenic] which affects lysine-acetylated histone binding] which binds to ERCC4 promoter], in HaCaT Cells (PMID 32031413)
- trichostatin A affects the reaction [[[sodium arsenite results in increased abundance of Arsenic] which affects lysine-acetylated histone binding] which binds to XPA promoter], in HaCaT Cells (PMID 32031413)
- Sirolimus inhibits the reaction [sodium arsenite results in decreased lysosome], in Lung, Bronchi, Epithelial Cells, Cell Line (PMID 38574842)
- sodium arsenite results in decreased lysosome, in Lung, Bronchi, Epithelial Cells, Cell Line (PMID 38574842)
- Rosiglitazone inhibits the reaction [[sodium arsenite results in increased abundance of arsenite] inhibits the reaction [IL4 protein results in increased macrophage activation]], in THP-1 Cells (PMID 35777529)
- Rosiglitazone inhibits the reaction [[[sodium arsenite results in increased abundance of arsenite] inhibits the reaction [IL4 protein results in increased macrophage activation]] which results in decreased expression of PPARG mRNA], in THP-1 Cells (PMID 35777529)
- Rosiglitazone inhibits the reaction [[[sodium arsenite results in increased abundance of arsenite] inhibits the reaction [IL4 protein results in increased macrophage activation]] which results in decreased expression of PPARG protein], in THP-1 Cells (PMID 35777529)
- Rosiglitazone inhibits the reaction [[[sodium arsenite results in increased abundance of arsenite] inhibits the reaction [IL4 protein results in increased macrophage activation]] which results in increased expression of ARG1 mRNA], in THP-1 Cells (PMID 35777529)
- Rosiglitazone inhibits the reaction [[[sodium arsenite results in increased abundance of arsenite] inhibits the reaction [IL4 protein results in increased macrophage activation]] which results in increased expression of ARG1 protein], in THP-1 Cells (PMID 35777529)
- Rosiglitazone inhibits the reaction [[[sodium arsenite results in increased abundance of arsenite] inhibits the reaction [IL4 protein results in increased macrophage activation]] which results in increased expression of NOS2 mRNA], in THP-1 Cells (PMID 35777529)
- Rosiglitazone inhibits the reaction [[[sodium arsenite results in increased abundance of arsenite] inhibits the reaction [IL4 protein results in increased macrophage activation]] which results in increased expression of NOS2 protein], in THP-1 Cells (PMID 35777529)
- Rosiglitazone inhibits the reaction [[[sodium arsenite results in increased abundance of arsenite] inhibits the reaction [IL4 protein results in increased macrophage activation]] which results in increased secretion of IL10 protein], in THP-1 Cells (PMID 35777529)
- Rosiglitazone inhibits the reaction [[[sodium arsenite results in increased abundance of arsenite] inhibits the reaction [IL4 protein results in increased macrophage activation]] which results in increased secretion of VEGFA protein], in THP-1 Cells (PMID 35777529)
- [sodium arsenite results in increased abundance of arsenite] inhibits the reaction [IL4 protein results in increased macrophage activation], in THP-1 Cells (PMID 35777529)
- [[sodium arsenite results in increased abundance of arsenite] inhibits the reaction [IL4 protein results in increased macrophage activation]] which results in decreased expression of PPARG mRNA, in THP-1 Cells (PMID 35777529)
